1-Naphthaldehyde
KEGG compound C14090
Also called: 1-Formylnaphthalene

Properties:
  Formula: C11H8O
  Exact mass: 156.0575
  Mol weight: 156.18

Reactions:
  1-Hydroxymethylnaphthalene + NAD+ <=> 1-Naphthaldehyde + NADH + H+ (R06917, EC 1.1.1.1)
  1-Naphthaldehyde + NAD+ + H2O <=> 1-Naphthoic acid + NADH + H+ (R06918, EC 1.2.1.-)

Pathways:
  Naphthalene degradation (map00626)
  Microbial metabolism in diverse environments (map01120)
  Degradation of aromatic compounds (map01220)

Cross-references:
  CAS: 66-77-3
  PubChem: 854326
  ChEBI: 52367
  NIKKAJI: J4.846A
